ugt2b6 (ZFIN:ZDB-GENE-100402-4)
GO-CAM causal activity model. Organism: Danio rerio.

Annotated activities:
- ugt2b6 has glucuronosyltransferase activity [direct assay: PMID 24728488]